SynGO synapse annotation of Gabbr1
GO-CAM causal activity model. Organism: Rattus norvegicus.
Rationale: Using preembedding immunohistochemical methods combined with quantitative analysis of GABAB receptor subunit immunoreactivity, this study provides a detailed description of the cellular and subcellular localization of GABAB1a/b and GABAB2 in the rat hippocampus: 1) GABAB1a/b and GABAB2 are colocalized and likely to form heterodimerized functional GABAB receptors in hippocampal neurons. 2) Both subunits were observed on presynaptic and, more abundantly, on postsynaptic elements 3) Presynaptic GABAB receptor subunits are found to be localized to GABAergic and putative glutamatergic axon terminals. The subunits are detected at the extrasynaptic membrane but also at the presynaptic membrane specialization. 4) The majority of postsynaptic subunits were localized to the extrasynaptic membrane of dendritic spines and shafts of principal cells and interneurons. - Based on the known transmembrane topology of the protein, the "integral component of ... membrane" term was chosen.. Experimental description: M&M: Twenty-three adult male Wistar rats were used in the present study.

Annotated activities:
1. activity of Gabbr1 [PMID 14657159]
   occurs in: presynaptic membrane (part of glutamatergic synapse (part of hippocampal formation)) [PMID 14657159]

2. activity of Gabbr1 [PMID 14657159]
   occurs in: presynaptic membrane (part of GABA-ergic synapse (part of hippocampal formation)) [PMID 14657159]

Gene products: Gabbr1